L-proline biosynthesis in Streptococcus thermophilus (strain ATCC BAA-250 / LMG 18311)

Class: Amino-acid biosynthesis

Sub-pathway: L-glutamate 5-semialdehyde from L-glutamate
Step 1 of 2: Glutamate 5-kinase, gene proB (stu1711), UniProt Q5M2U0, EC 2.7.2.11
  L-glutamate + ATP = L-glutamyl 5-phosphate + ADP [RHEA:14877]
  Location: Cytoplasm
  Evidence for the pathway: by sequence model
Step 2 of 2: Gamma-glutamyl phosphate reductase, gene proA (stu1710), UniProt Q5M2U1, EC 1.2.1.41
  L-glutamate 5-semialdehyde + phosphate + NADP(+) = L-glutamyl 5-phosphate + NADPH + H(+) [RHEA:19541]
  Location: Cytoplasm
  Function: Catalyzes the NADPH-dependent reduction of L-glutamate 5-phosphate into L-glutamate 5-semialdehyde and phosphate. The product spontaneously undergoes cyclization to form 1-pyrroline-5-carboxylate.
  Evidence for the pathway: by sequence model
